OGFOD3 (Homo sapiens): relations recorded in Comparative Toxicogenomics Database

OGFOD3 is affected by N(alpha)-methyl-L-tryptophan [PMID 31054353]; acrylamide [PMID 32763439]; aristolochic acid A [PMID 33212167]; benzo[a]pyrene [PMID 27901495]; benzo[e]pyrene [PMID 30157460]; copper(II) sulfate [PMID 19549813]; ethanol [PMID 29432896]; ethyl methanesulfonate [PMID 23649840]; formaldehyde [PMID 23649840]; menadione [PMID 20044591]; methapyrilene [PMID 30157460]; methyl methanesulfonate [PMID 23649840]; tert-butyl hydroperoxide [PMID 15336504]; valproic acid [PMID 25979313, 29154799].